Ortholog: large subunit ribosomal protein L13e
KEGG ortholog K02873
Symbol: RP-L13e, RPL13

Pathways
* Ribosome (map03010)
* Coronavirus disease - COVID-19 (map05171)

Diseases
* Spondyloepimetaphyseal dysplasia (H02187)

Functional classification
* KEGG Orthology (KO) > Brite Hierarchies > Protein families: genetic information processing > Ribosome
* Ribosome > Ribosomal proteins > Eukaryotes > Large subunit
* Ribosome > Ribosomal proteins > Archaea > Large subunit
* Ribosomal proteins [br01610.html] > Ribosomal proteins in prokaryotes and eukaryotes

Genes in model organisms
* Homo sapiens (human): RPL13
* Mus musculus (house mouse): Rpl13-ps6, 118568567, 118568637, Rpl13
* Drosophila melanogaster (fruit fly): RpL13
* Caenorhabditis elegans (nematode): rpl-13
* Saccharomyces cerevisiae (budding yeast): RPL13A, RPL13B
* Arabidopsis thaliana (thale cress): AT3G48960, BBC1, AT5G23900
* Rattus norvegicus (rat): 100359922, 100360491, 100361259, 100362400, Rpl13l1, 120101775, Rpl13
* Danio rerio (zebrafish): rpl13
* Schizosaccharomyces pombe (fission yeast): rpl13
* Oryza sativa japonica (Japanese rice): 4333306, 4339923

Cross-references
* GO: 0022625

References
* Kobayashi T et al. Activation of the ribosomal protein L13 gene in human gastrointestinal cancer. Int J Mol Med 18:161-70 (2006) doi:10.3892/ijmm.18.1.161
